MNXR163301: Dagpf160160r

Reaction: Diacylglycerol(plasmodium,C16:0,C16:0) [side 1] = Diacylglycerol(plasmodium,C16:0,C16:0) [side 2]
Mass and charge balanced. Transport between compartments.

The same reaction in each source database:
- BiGG dag_pf_16_0_16_0_tr (Dagpf160160r): Diacylglycerol(plasmodium,C16:0,C16:0) [cytosol] = Diacylglycerol(plasmodium,C16:0,C16:0) [endoplasmic reticulum]
- BiGG dag_pf_16_0_16_0tg (Dagpf160160tg): Diacylglycerol(plasmodium,C16:0,C16:0) [Golgi] = Diacylglycerol(plasmodium,C16:0,C16:0) [cytosol]
